Equation: 3-methyl-L-tyrosine + H2O2 = 5-hydroxy-3-methyl-L-tyrosine + H2O
Participants:
- 3-methyl-L-tyrosine [3-methyl-L-tyrosine zwitterion]: CHEBI:78239; formula C10H13NO3, charge 0; SMILES Cc1cc(C[C@H]([NH3+])C(=O)[O-])ccc1O
- H2O2 [hydrogen peroxide]: CHEBI:16240; formula H2O2, charge 0; SMILES OO
- 5-hydroxy-3-methyl-L-tyrosine [5-hydroxy-3-methyl-L-tyrosine zwitterion]: CHEBI:78241; formula C10H13NO4, charge 0; SMILES Cc1cc(C[C@H]([NH3+])C(=O)[O-])cc(O)c1O
- H2O [water]: CHEBI:15377; formula H2O, charge 0; SMILES O
Reaction SMILES (left to right): CC1=C(O)C=CC(C[C@H]([NH3+])C(=O)[O-])=C1.[H]OO[H]>>CC1=C(O)C(O)=CC(C[C@H]([NH3+])C(=O)[O-])=C1.[H]O[H]
Status: approved, chemically balanced.

Enzymes curated in Swiss-Prot (1 proteins, 1 organisms):
- Streptomyces lavendulae: sfmD (B0CN28; physiological direction left-to-right; experimental; PMID:22187429, PMID:34163669)

Literature: PMID:22187429

Enzyme classification: EC 1.11.2.5, 3-methyl-L-tyrosine peroxygenase
Cross-references: KEGG R10721; MetaCyc RXN-15302
Rhea entry RHEA:41432.
